MNXR193118: reaction in the MetaNetX namespace

Reaction: an electron-transfer semiquinone + a c-type cytochrome biogenesis protein CcmE + a CcmH-CcmG disulfide + H(+) + a c-type cytochrome = a CcmE-[c-type cytochrome--CcmH disulfide] complex + a CcmG protein with reduced cysteine residues + an electron-transfer quinol
Mass and charge balanced.
Compounds:
- an electron-transfer semiquinone (MNXM1133131; metacycM:ETR-Semiquinones), C6HO2*4, charge 0, SMILES [*]C1=C([*])C(O)=C([*])C([*])=C1[O]
- a c-type cytochrome biogenesis protein CcmE (MNXM1134197; metacycM:CcmE-Proteins), C6H7N3O*2, charge 0, SMILES [*]N[C@@H](CC1=CNC=N1)C([*])=O
- a CcmH-CcmG disulfide (MNXM1134198; metacycM:CcmH-CcmG), C20H26N8O8S4*8, charge 0, SMILES [*]NC(CS)C(=O)NC([*])C(=O)NC([*])C(=O)NC(CSSCC(N[*])C(=O)NC([*])C(=O)NC([*])C(=O)NC(CS)C([*])=O)C([*])=O
- H(+) (MNXM1; mnx:PROTON), H, charge 1, SMILES [H+]
- a c-type cytochrome (MNXM731581; metacycM:Cytochromes-c), C50H51FeN11O10S2*4, charge -2, SMILES [*]N[C@H]1CSC(C)C2=C3C=C4C(C)=C(C5=[N+]4[Fe-2]46N7C(=C5)C(C)=C(CCC(=O)[O-])C7=CC5=[N+]4C(=CC(=C2C)N36)C(C)=C5CCC(=O)[O-])C(C)SC[C@@H](C(=O)N[C@@H](CC2=CNC=N2)C(=O)O[*])NC(=O)C([*])NC(=O)[C@H]([*])NC1=O
- a CcmE-[c-type cytochrome--CcmH disulfide] complex (MNXM1134261; metacycM:CytC-CcmH-Heme-CcmE), C66H70FeN18O15S4*10, charge -1, SMILES [*]NC(CS)C(=O)NC([*])C(=O)NC([*])C(=O)NC(CSSC[C@H](N[*])C(=O)N[C@@H]([*])C(=O)NC([*])C(=O)N[C@@H](CSC(C)C1=C(C)C2=CC3=C(CCN4C=NC=C4C[C@H](N[*])C([*])=O)C(C)=C4C=C5C(C)=C(CCC(=O)[O-])C6=[N+]5[Fe-]5(N7C(=CC1=[N+]25)C(C)=C(CCC(=O)[O-])C7=C6)N43)C(=O)N[C@@H](CC1=CNC=N1)C(=O)O[*])C([*])=O
- a CcmG protein with reduced cysteine residues (MNXM1134750; metacycM:Reduced-CcmG-Proteins), C10H14N4O4S2*4, charge 0, SMILES [*]NC(CS)C(=O)NC([*])C(=O)NC([*])C(=O)NC(CS)C([*])=O
- an electron-transfer quinol (MNXM162252; metacycM:ETR-Quinols), C6H2O2*4, charge 0, SMILES [*]C1=C([*])C(O)=C([*])C([*])=C1O

The same reaction in each source database:
- MetaCyc RXN-21424: a CcmG protein with reduced cysteine residues + a CcmE-[c-type cytochrome--CcmH disulfide] complex + an electron-transfer quinol => a CcmH-CcmG disulfide + a c-type cytochrome + a c-type cytochrome biogenesis protein CcmE + an electron-transfer semiquinone + H+
